Organism: Yarrowia lipolytica (strain CLIB 122 / E 150) (Yeast) (Candida lipolytica)

Sub-pathway: dUMP from dCTP (dUTP route)
Step 2 of 2: Deoxyuridine 5'-triphosphate nucleotidohydrolase, gene DUT1 (YALI0F19448g), UniProt Q6C141, EC 3.6.1.23
  dUTP + H2O => dUMP + diphosphate + H(+) [RHEA:10248]
  Cofactors: Mg(2+)

Pathway: dUMP biosynthesis (pyrimidine metabolism) in Yarrowia lipolytica (strain CLIB 122 / E 150) (Yeast) (Candida lipolytica).
